Type: phenotype
Organism: Homo sapiens

Targets:
- [this phenotype] down-regulates Fibrin (complex) (indirect). PMID 1447176

Regulator: Fibrinolysis
Identifier: SIGNOR-PH6